Pathway figure: ZNF365 promotes stalled replication forks recovery to maintain genome stability
Paper: ZNF365 promotes stalled replication forks recovery to maintain genome stability. Yuqing Zhang, et al. Cell Cycle. 2013 Sep 1;12(17):2817-2828. PMC3899195, F6
Automatic matches of the figure's words to Mus musculus gene names (unchecked): Cdc20, Apc, Cdc25c

Caption: Figure 6. Schematic diagram summary of ZNF365 function. ZNF365 is necessary for HR DSB repair pathway. It binds to PARP1 and tethers MRE11 to the DNA end resection sites for timely resolution of stalled replication forks. Loss of ZNF365 results in incomplete replication and ensuing checkpoint response, leading to delayed mitotic progression and exit, cytokinesis failure, re-duplication of centrosomes, and increased aneuploidy.
